# Dihydro-heme d1
KEGG compound C22338

Properties
Formula: C34H32FeN4O10
Exact mass: 712.1468
Mol weight: 712.48

Reactions
12,18-Didecarboxysiroheme <=> Dihydro-heme d1 (R12697)
Dihydro-heme d1 + Acceptor <=> Heme d1 + Reduced acceptor (R12698)

Pathways
Porphyrin metabolism (map00860)
Biosynthesis of secondary metabolites (map01110)

Cross-references
PubChem: 497619698
PDB-CCD: DHE[PDBj]
